Published model iAN840m: Glycine and Serine Metabolism
Organism: an organism that the file does not name
5 reactions and 8 genes.
The model file names no subsystems; reactions are grouped by the subsystem or pathway that their identifiers have in BiGG, VMH, KEGG or MetaCyc, so a group may be only a fragment of its pathway.

reaction | equation | compartment | EC | gene rule | PMID
phosphoglycerate_dehydrogenase | 3 Phospho D glycerate + Nicotinamide adenine dinucleotide -> 3 Phosphohydroxypyruvate + H_H + Nicotinamide adenine dinucleotide reduced | cytosol | 1.1.1.95 | serA1 or serA2 | -
phosphoserine_transaminase | 3 Phosphohydroxypyruvate + L Glutamate -> 2 Oxoglutarate + O Phospho L serine | cytosol | 2.6.1.52 | serC | -
phosphoserine phosphatase (L serine) | H2O_H2O + O Phospho L serine -> Phosphate_HO4P + L Serine | cytosol | 3.1.3.3 | serB | -
L serine deaminase | L Serine -> Ammonium_H4N + Pyruvate_C3H3O3 | cytosol | 4.3.1.15, 4.3.1.17, 4.3.1.19 | (ilvA and sdaA) or (tdcB and sdaA) | -
L threonine dehydrogenase | Nicotinamide adenine dinucleotide + L Threonine -> L 2 Amino 3 oxobutanoate + H_H + Nicotinamide adenine dinucleotide reduced | cytosol | 1.1.1.103 | tdh | -